Relations of Homo sapiens ARRDC4 in Comparative Toxicogenomics Database, through Pathway Commons
Gene-to-gene relations here were derived automatically, often by joining two papers through a shared chemical. They need not mean that one gene acts on the other.

ARRDC4 has its expression controlled by NOG [PMID 27188386]; PPARA [PMID 19710929].
ARRDC4 is affected by 15-acetyldeoxynivalenol [PMID 23792671]; 17beta-estradiol [PMID 20106945, 21185374, 31614463]; 2,3,7,8-tetrachlorodibenzodioxine [PMID 21570461, 22298810]; Copper [PMID 20971185]; N(alpha)-methyl-L-tryptophan [PMID 31054353]; N-methyl-4-phenylpyridinium [PMID 24810058]; S-(1,2-dichlorovinyl)-L-cysteine [PMID 33725128, 35811015]; aflatoxin B1 [PMID 20106945, 21641981, 27153756]; aldehyde [PMID 25014914]; ampicillin [PMID 21632981]; antimycin A [PMID 33512557]; aristolochic acid A [PMID 33212167]; azoxystrobin [PMID 33512557]; benzo[a]pyrene [PMID 20064835, 20106945, 21632981, 32234424]; birabresib [PMID 35486664]; butanal [PMID 26079696]; cadmium atom [PMID 35301059]; calcitriol [PMID 16002434]; capsaicin [PMID 33512557]; carbamazepine [PMID 25979313]; cisplatin [PMID 27392435, 27594783]; cobalt dichloride [PMID 22941251]; copper(II) sulfate [PMID 19549813]; cyclosporin A [PMID 20106945, 21632981, 25562108, 27989131]; deguelin [PMID 33512557].
ARRDC4 is affected by dioxygen [PMID 20042640]; dorsomorphin [PMID 27188386]; doxorubicin [PMID 29803840]; entinostat [PMID 26272509, 27188386]; ethanol [PMID 31059573]; fenpyroximate [PMID 33512557]; iron dichloride [PMID 35984750]; lead diacetate [PMID 22839698]; leflunomide [PMID 28988120]; lipopolysaccharide [PMID 35811015]; methylmercury chloride [PMID 23179753, 28001369]; nickel dichloride [PMID 21455298]; paracetamol [PMID 22230336, 26690555, 33387578]; perfluorononanoic acid [PMID 32588087]; phenylmercury acetate [PMID 27188386]; picoxystrobin [PMID 33512557]; pirinixic acid [PMID 19710929]; potassium chromate [PMID 22714537]; pyrimidifen [PMID 33512557]; rotenone [PMID 29955902, 33512557]; silicon dioxide [PMID 23806026, 25895662]; sodium arsenite [PMID 29301061, 34032870]; tebufenpyrad [PMID 33512557]; thifluzamide [PMID 33512557]; trichostatin A [PMID 24935251].
ARRDC4 is affected by tunicamycin [PMID 29453283]; urethane [PMID 28818685]; valproic acid [PMID 23179753, 24935251, 25979313, 27188386, 28001369]; vanadyl sulfate [PMID 16330358]; zoledronic acid [PMID 24714768].